# F10
Organism: Homo sapiens
Identifier: P00742
Protein name: Coagulation factor X

Regulation collected from pathway and interaction resources:
1. F8 (Coagulation factor VIII) activates F10 [HPRD, Wang; PMID 10521497, 12426309, 9759621]
2. F2 (Prothrombin) activates F10 [BioGRID, HINT, Wang; PMID 35114109, 35427420]
3. F7 (Coagulation factor VII) activates F10 [Cui2007, HPRD, SIGNOR, Wang; PMID 11560488, 29880919]
4. GGCX (Vitamin K-dependent gamma-carboxylase) activates F10 [HPRD, SIGNOR, Wang; PMID 9538022, 31226734]
5. HNF4A (Hepatocyte nuclear factor 4-alpha) acts on F10 [SPIKE; PMID 11159521, 1313796]
6. SERPINC1 (Antithrombin-III) inhibits F10 [HINT, SIGNOR, SPIKE, Wang; PMID 16619025, 31030036]
7. TFPI (Tissue factor pathway inhibitor) inhibits F10 [HPRD, Wang; PMID 12787023, 3422166]
8. F3 (Tissue factor) activates F10 [HPRD, Wang; PMID 8702971]
9. F3+F7 complex activates F10 [SIGNOR; PMID 32665005]
10. F8+F9 complex activates F10 [SIGNOR; PMID 25769543]
11. Signalling regulators without a cited paper, each activates F10: F9 [SPIKE, Wang]; FURIN, P4HB [Wang]
12. Signalling regulators without a cited paper, each inhibits F10: ZFHX3 [Wang]
13. HNF4A (Hepatocyte nuclear factor 4-alpha) induces transcription of F10 [DoRothEA-A, ENCODE-proximal, HOCOMOCO, JASPAR, ORegAnno, PAZAR, DoRothEA confidence A; PMID 11159521, 1313796, 8567696]
14. HIF1A (Hypoxia-inducible factor 1-alpha) regulates transcription of F10 [HTRIdb; PMID 19828020]
15. SP1 (Transcription factor Sp1) induces transcription of F10 [DoRothEA-A, HTRI, HTRIdb, TFactS, TRRD, TRRUST, DoRothEA confidence A; PMID 8567696]
16. Transcription factors without a cited paper, each induces transcription of F10: GATA4 [TFactS]
17. Carboxylation at Glu46 by GGCX [SIGNOR; PMID 9538022]
18. Carboxylation at Glu47 by GGCX [SIGNOR; PMID 9538022]
19. Carboxylation at Glu54 by GGCX [SIGNOR; PMID 9538022]
20. Carboxylation at Glu56 by GGCX [SIGNOR; PMID 9538022]
21. Carboxylation at Glu59 by GGCX [SIGNOR; PMID 9538022]
22. Carboxylation at Glu60 by GGCX [SIGNOR; PMID 9538022]
23. Carboxylation at Glu65 by GGCX [SIGNOR; PMID 9538022]
24. Carboxylation at Glu66 by GGCX [SIGNOR; PMID 9538022]
25. Carboxylation at Glu69 by GGCX [SIGNOR; PMID 9538022]
26. Carboxylation at Glu72 by GGCX [SIGNOR; PMID 9538022]
27. Carboxylation at Glu79 by GGCX [SIGNOR; PMID 9538022]
28. Binding partners, no direction known: F10 [HINT, HPRD; PMID 10346927, 10779411, 10966741, 11027132, 11342132, 12039587, 12061878, 12437104, 12501180, 12593649, 12834348, 14640539, 15456260, 15771420, 15857135, 15911309, 15952226, 15999990, 16161994, 16529937, 16619025, 16697194, 16730984, 16848746, 16963264, 16982190, 16982192, 17173931, 17338508, 17420122, 17536795, 17555959, 17581239, 17588602, 17588746, 17683371, 17914785, 18053714, 18054228, 18159923, 18424044, 18550370, 18998662, 19101972, 19200624, 19231206, 19541481, 19896847, 19900814, 20006499, 20100660, 20355714, 20650636, 21345673, 21349710, 21349711, 22041058, 22162109, 22190348, 24175584, 29863725, 34077951, 35427420, 36947859, 7045378, 8267636, 8355279, 8663221, 8939944, 9618463, 9733480]; F5 [HINT, HPRD, Wang; PMID 2303476, 35427420]; H1-2 [HPRD, SPIKE; PMID 16169070]; MGST3 [HPRD, SPIKE; PMID 16169070]; PRKAB1 [HPRD, SPIKE; PMID 16169070]; PROS1 [HINT, HPRD; PMID 12490286, 8146182]; SERPINA10 [HINT, HPRD; PMID 10460162, 9689066]

Intercellular roles and location: ecm regulator, extracellular, intracellular, receptor, secreted, transmembrane
SIGNOR pathways: Vitamin-K cycle